apolipoprotein E
KEGG ortholog K04524
Symbol: APOE

[Pathways]
- Cholesterol metabolism (map04979)
- Alzheimer disease (map05010)

[Diseases]
- Alzheimer disease (H00056)
- Hyperlipoproteinemia, type III (H00156)
- Lipoprotein glomerulopathy (H00887)
- Sea-blue histiocyte disease (H01168)

[Functional classification]
- KEGG Orthology (KO) > Brite Hierarchies > Protein families: signaling and cellular processes > Exosome
- KEGG Orthology (KO) > Brite Hierarchies > Protein families: signaling and cellular processes > Glycosaminoglycan binding proteins
- Exosome > Exosomal proteins > Exosomal proteins of hepatic cells
- Glycosaminoglycan binding proteins > Heparan sulfate / Heparin > Others

[Genes in model organisms]
- Homo sapiens (human): APOE
- Mus musculus (house mouse): Apoe
- Rattus norvegicus (rat): Apoe
- Danio rerio (zebrafish): apoeb, apoea

[Cross-references]
- GO: 0120020 0001540

[References]
- Zannis VI et al. Synthesis, intracellular processing, and signal peptide of human apolipoprotein E. J Biol Chem 259:5495-9 (1984) PMID:6325438
